Tricarboxylic acid cycle in Bacillus anthracis

Class: Carbohydrate metabolism

Sub-pathway: (S)-malate from fumarate
Step 1 of 1: Fumarate hydratase class II, gene fumC (BA_1767), UniProt Q81SA0, EC 4.2.1.2
  (S)-malate = fumarate + H2O [RHEA:12460]
  Location: Cytoplasm
  Function: Involved in the TCA cycle. Catalyzes the stereospecific interconversion of fumarate to L-malate.
  Evidence for the pathway: by sequence model

Sub-pathway: oxaloacetate from (S)-malate (quinone route)
Step 1 of 1: Probable malate:quinone oxidoreductase, gene mqo (BA_2974), UniProt Q81P44, EC 1.1.5.4
  (S)-malate + a quinone = a quinol + oxaloacetate [RHEA:46012]
  Cofactors: FAD
  Evidence for the pathway: by sequence model

Sub-pathway: succinate from succinyl-CoA (ligase route)
Step 1 of 1: Succinate--CoA ligase [ADP-forming] subunit beta, gene sucC (BA_3974), UniProt Q81WK0, EC 6.2.1.5
  succinyl-CoA + ADP + phosphate => succinate + ATP + CoA [RHEA:17661]
  succinyl-CoA + GDP + phosphate => GTP + succinate + CoA [RHEA:22120]
  Cofactors: Mg(2+)
  Function: Succinyl-CoA synthetase functions in the citric acid cycle (TCA), coupling the hydrolysis of succinyl-CoA to the synthesis of either ATP or GTP and thus represents the only step of substrate-level phosphorylation in the TCA. The beta subunit provides nucleotide specificity of the enzyme and binds the substrate succinate, while the binding sites for coenzyme A and phosphate are found in the alpha subunit.
  Evidence for the pathway: by sequence model
